MNXR111941: geranyl-diphosphate diphosphohydrolase

Reaction: (2E)-geranyl diphosphate + H2O = diphosphate + (2E)-geraniol
Mass and charge balanced.
Compounds:
- (2E)-geranyl diphosphate (MNXM100; chebi:58057), C10H17O7P2, charge -3, SMILES CC(C)=CCC/C(C)=C/COP(=O)([O-])OP(=O)([O-])[O-]
- H2O (WATER; mnx:WATER), H2O, charge 0, SMILES [H]O[H]
- diphosphate (MNXM11; chebi:33019), HO7P2, charge -3, SMILES [H]OP(=O)([O-])OP(=O)([O-])[O-]
- (2E)-geraniol (MNXM740315; chebi:17447), C10H18O, charge 0, SMILES CC(C)=CCC/C(C)=C/CO
EC numbers: 3.1.7.11 (geranyl diphosphate diphosphatase); 3.1.7.3 (monoterpenyl-diphosphatase)

The same reaction in each source database:
- KEGG R08396 (geranyl-diphosphate diphosphohydrolase): Geranyl diphosphate + H2O <=> Geraniol + Diphosphate
- MetaCyc RXN-17103: geranyl diphosphate + H2O = geraniol + diphosphate
- MetaCyc RXN-8618: geranyl diphosphate + H2O => geraniol + diphosphate
- Rhea 32679: (2E)-geranyl diphosphate + H2O = (2E)-geraniol + diphosphate
- SABIO-RK 12967: H2O + Geranyl diphosphate = Diphosphate + Geraniol
- ModelSEED rxn12058 (geranyl-diphosphate diphosphohydrolase; R08396; geranyl diphosphate diphosphatase): H2O + Geranyldiphosphate = PPi + H+ + Geraniol
